Mak (MGI:MGI:96913)
Organism: Mus musculus
Type: Gene Ontology causal activity model

Annotated activities:
- Mak acts causally upstream of or within negative regulation of non-motile cilium assembly [direct assay, mutant phenotype: PMID 21148103]
- Mak acts causally upstream of or within photoreceptor cell maintenance (occurs in retina; occurs in retinal rod cell) [mutant phenotype: PMID 21148103]
- Mak acts causally upstream of or within photoreceptor cell maintenance (occurs in retinal cone cell; occurs in retina) [mutant phenotype: PMID 21148103]
- Mak acts causally upstream of or within negative regulation of non-motile cilium assembly (occurs in fibroblast) [genetic interaction: PMID 21148103]
- Mak has protein kinase activity; input Rp1 [direct assay: PMID 21148103]
Other statements:
- Mak (located in axoneme (part of camera-type eye photoreceptor cell; part of retina)) [direct assay: PMID 21148103]
- Mak (located in ciliary tip (part of fibroblast)) [direct assay: PMID 21148103]
- Mak (located in motile cilium (part of nasal cavity epithelium; part of respiratory tract epithelial cell)) [direct assay: PMID 21148103]
- Mak (located in nucleus (part of fibroblast)) [direct assay: PMID 21148103]
- Mak (located in photoreceptor connecting cilium (part of camera-type eye photoreceptor cell; part of retina)) [direct assay: PMID 21148103]
- Mak (located in photoreceptor outer segment (part of retina; part of camera-type eye photoreceptor cell)) [direct assay: PMID 21148103]